MNXR201126: C-phycoerythrin alpha-cysteine-82 phycoerythrobilin lyase

Reaction: phycoerythrobilin-L-cysteinyl(82)-[C-phycoerythrin alpha-subunit] = apo-L-cysteinyl(82)-[C-phycoerythrin alpha-subunit] + (2R,3E)-phycoerythrobilin
Not balanced or not checked.
EC numbers: 4.4.1.39 (C-phycoerythrin alpha-cysteine-82 phycoerythrobilin lyase)

The same reaction in each source database:
- Rhea 68624: phycoerythrobilin-L-cysteinyl(82)-[C-phycoerythrin alpha-subunit] = apo-L-cysteinyl(82)-[C-phycoerythrin alpha-subunit] + (2R,3E)-phycoerythrobilin
